Data on one enzyme class from the literature (BRENDA) (part 5 of 9)
Reaction: ATP + L-phenylalanine + tRNAPhe = AMP + diphosphate + L-phenylalanyl-tRNAPhe

Ki:
- 0.0000013 mM for N-(5-[3-chloro-4-[(3-chlorobenzyl)oxy]phenyl]-1,3,4-oxadiazol-2-yl)acetamide; Haemophilus influenzae [Montgomery 2009]
- 0.0000015 mM for 2-[3-chloro-4-[(3-chlorobenzyl)oxy]phenyl]-5-(methylsulfinyl)-1,3,4-oxadiazole; Haemophilus influenzae [Montgomery 2009]
- 0.0000015 mM for 4-chloro-5-[(3-chlorobenzyl)oxy]-N-(4-hydroxycyclohexyl)pyridine-2-carboxamide; Haemophilus influenzae [Montgomery 2009]
- 0.0000017 mM for 2-(5-[3-chloro-4-[(3-chlorobenzyl)oxy]phenyl]-1,3,4-oxadiazol-2-yl)acetamide; Haemophilus influenzae [Montgomery 2009]
- 0.0000019 mM for 3-chloro-4-[(3-chlorobenzyl)oxy]-N-[2-(ethylamino)ethyl]-N-methylbenzenesulfonamide; Haemophilus influenzae [Montgomery 2009]
- 0.0000019 mM for [4-([3-chloro-4-[(3-chlorobenzyl)oxy]phenyl]sulfonyl)piperazin-1-yl](4-methylphenyl)methanone; Haemophilus influenzae [Montgomery 2009]
- 0.0000021 mM for 2-[3-chloro-4-[(3-chlorobenzyl)oxy]phenyl]-5-(methylsulfonyl)-1,3,4-oxadiazole; Haemophilus influenzae [Montgomery 2009]
- 0.0000023 mM for 5-[3-chloro-4-[(3-chlorobenzyl)oxy]phenyl]-1,3,4-oxadiazol-2-amine; Haemophilus influenzae [Montgomery 2009]
- 0.0000026 mM for 5-[3-chloro-4-[(3-chlorobenzyl)oxy]phenyl]-1,3,4-oxadiazole-2-carboxamide; Haemophilus influenzae [Montgomery 2009]
- 0.0000027 mM for 5-[4-chloro-5-[(3-chlorobenzyl)oxy]pyridin-2-yl]-1,3,4-oxadiazole-2-carboxamide; Haemophilus influenzae [Montgomery 2009]
- 0.0000031 mM for 2-(5-[3-chloro-4-[(3-chlorobenzyl)oxy]phenyl]-1,3,4-oxadiazol-2-yl)ethanol; Haemophilus influenzae [Montgomery 2009]
- 0.0000055 mM for 2-[3-chloro-4-[(3-chlorobenzyl)oxy]phenyl]-5-(methylsulfanyl)-1,3,4-oxadiazole; Haemophilus influenzae [Montgomery 2009]
- 0.0000066 mM for 2-[3-chloro-4-[(3-chlorobenzyl)oxy]phenyl]-5-methyl-1,3,4-oxadiazole; Haemophilus influenzae [Montgomery 2009]
- 0.000008 mM for 4-chloro-5-[(3-chlorobenzyl)oxy]-N-[2-(morpholin-4-yl)ethyl]pyridine-2-carboxamide; Haemophilus influenzae [Montgomery 2009]
- 0.0000087 mM for methyl 3-chloro-4-[(3,4-difluorobenzyl)oxy]benzoate; Haemophilus influenzae [Montgomery 2009]
- 0.000011 mM for (5-[3-chloro-4-[(3-chlorobenzyl)oxy]phenyl]-1,3,4-oxadiazol-2-yl)acetic acid; Haemophilus influenzae [Montgomery 2009]
- 0.000011 mM for 2-[3-chloro-4-[(3-chlorobenzyl)oxy]phenyl]-1,3,4-oxadiazole; Haemophilus influenzae [Montgomery 2009]
- 0.000011 mM for 2-[3-chloro-4-[(3-chlorobenzyl)oxy]phenyl]-5-ethyl-1,3,4-oxadiazole; Haemophilus influenzae [Montgomery 2009]
- 0.000012 mM for 4-chloro-5-[(3-chlorobenzyl)oxy]-2-(1,3,4-oxadiazol-2-yl)pyridine; Haemophilus influenzae [Montgomery 2009]
- 0.000012 mM for [4-([3-chloro-4-[(3-chlorobenzyl)oxy]phenyl]sulfonyl)piperazin-1-yl](4-methylphenyl)methanone; Streptococcus pneumoniae [Montgomery 2009]
- 0.000014 mM for 3-chloro-4-[(3-chlorobenzyl)oxy]-N-[2-(morpholin-4-yl)ethyl]benzamide; Haemophilus influenzae [Montgomery 2009]
- 0.000016 mM for 4-chloro-5-[(3-chlorobenzyl)oxy]-N-(4-hydroxybutyl)pyridine-2-carboxamide; Haemophilus influenzae [Montgomery 2009]
- 0.000017 mM for methyl 3-chloro-4-[(3-chlorobenzyl)oxy]benzoate; Haemophilus influenzae [Montgomery 2009]
- 0.000021 mM for phenyl-thiazolylurea-sulfonamido-aminoethylindole (pH 7.6, 22°C); Escherichia coli [Beyer 2004]
- 0.000022 mM for 3-chloro-4-[(3-chlorobenzyl)oxy]-N-(4-hydroxybutyl)benzamide; Haemophilus influenzae [Montgomery 2009]
- 0.000024 mM for 4-chloro-5-[(3-chlorobenzyl)oxy]-N-(1-ethyl-1H-pyrazol-5-yl)pyridine-2-carboxamide; Haemophilus influenzae [Montgomery 2009]
- 0.000028 mM for 4-chloro-5-[(3-chlorobenzyl)oxy]-N-(4-hydroxycyclohexyl)pyridine-2-carboxamide; Streptococcus pneumoniae [Montgomery 2009]
- 0.000028 mM for N-(5-[3-chloro-4-[(3-chlorobenzyl)oxy]phenyl]-1,3,4-oxadiazol-2-yl)acetamide; Streptococcus pneumoniae [Montgomery 2009]
- 0.000029 mM for 3-chloro-4-[(3-chlorobenzyl)oxy]-N-(1-hydroxypropan-2-yl)benzamide; Haemophilus influenzae [Montgomery 2009]
- 0.00003 mM for 4-chloro-5-[(3-chlorobenzyl)oxy]-N-(cyclopropylmethyl)pyridine-2-carboxamide; Haemophilus influenzae [Montgomery 2009]
- 0.00003 mM for methyl 3-chloro-4-[(3-fluorobenzyl)oxy]benzoate; Haemophilus influenzae [Montgomery 2009]
- 0.000034 mM for 4-chloro-5-[(3-chlorobenzyl)oxy]-N-(1-ethyl-1H-pyrazol-5-yl)pyridine-2-carboxamide; Streptococcus pneumoniae [Montgomery 2009]
- 0.000034 mM for 4-chloro-5-[(3-chlorobenzyl)oxy]-N-(4-hydroxybutyl)pyridine-2-carboxamide; Streptococcus pneumoniae [Montgomery 2009]
- 0.000034 mM for methyl 4-[(3-chlorobenzyl)oxy]-3-methylbenzoate; Haemophilus influenzae [Montgomery 2009]
- 0.000036 mM for 2-[3-chloro-4-[(3-chlorobenzyl)oxy]phenyl]-5-(methylsulfinyl)-1,3,4-oxadiazole; Streptococcus pneumoniae [Montgomery 2009]
- 0.000038 mM for 4-[3-chloro-4-[(3-chlorobenzyl)oxy]benzoyl]-1-methylpiperazin-2-one; Haemophilus influenzae [Montgomery 2009]
- 0.000042 mM for 5-[3-chloro-4-[(3-chlorobenzyl)oxy]phenyl]-1,3,4-oxadiazol-2-amine; Streptococcus pneumoniae [Montgomery 2009]
- 0.000043 mM for 4-chloro-5-[(3-chlorobenzyl)oxy]-N-(1-hydroxypropan-2-yl)pyridine-2-carboxamide; Streptococcus pneumoniae [Montgomery 2009]
- 0.000046 mM for 4-chloro-5-[(3-chlorobenzyl)oxy]-N-(1-hydroxypropan-2-yl)pyridine-2-carboxamide; Haemophilus influenzae [Montgomery 2009]
- 0.00005 mM for 4-chloro-5-[(3-chlorobenzyl)oxy]-N-(cyclopropylmethyl)pyridine-2-carboxamide; Streptococcus pneumoniae [Montgomery 2009]
- 0.00005 mM for 5-[4-chloro-5-[(3-chlorobenzyl)oxy]pyridin-2-yl]-1,3,4-oxadiazol-2-amine; Streptococcus pneumoniae [Montgomery 2009]
- 0.000053 mM for 2-[3-chloro-4-[(3-chlorobenzyl)oxy]phenyl]-5-(methylsulfonyl)-1,3,4-oxadiazole; Streptococcus pneumoniae [Montgomery 2009]
- 0.000057 mM for 3-chloro-4-[(3-chlorobenzyl)oxy]-N-(cyclopropylmethyl)benzamide; Haemophilus influenzae [Montgomery 2009]
- 0.00006 mM for 5-[4-chloro-5-[(3-chlorobenzyl)oxy]pyridin-2-yl]-1,3,4-oxadiazole-2-carboxamide; Streptococcus pneumoniae [Montgomery 2009]
- 0.000065 mM for 4-chloro-5-[(3-chlorobenzyl)oxy]-N-[2-(morpholin-4-yl)ethyl]pyridine-2-carboxamide; Streptococcus pneumoniae [Montgomery 2009]
- 0.000067 mM for (4-[4-[(3-chlorobenzyl)oxy]-3-methylbenzoyl]piperazin-1-yl)(tetrahydrofuran-2-yl)methanone; Haemophilus influenzae [Montgomery 2009]
- 0.000076 mM for 2-[3-chloro-4-[(3-chlorobenzyl)oxy]phenyl]-5-ethyl-1,3,4-oxadiazole; Streptococcus pneumoniae [Montgomery 2009]
- 0.000079 mM for 3-chloro-4-[(3-chlorobenzyl)oxy]-N-[2-(ethylamino)ethyl]-N-methylbenzenesulfonamide; Streptococcus pneumoniae [Montgomery 2009]
- 0.000081 mM for 2-[3-chloro-4-[(3-chlorobenzyl)oxy]phenyl]-5-(methylsulfanyl)-1,3,4-oxadiazole; Streptococcus pneumoniae [Montgomery 2009]
- 0.000081 mM for 5-[3-chloro-4-[(3-chlorobenzyl)oxy]phenyl]-1,3,4-oxadiazole-2-carboxamide; Streptococcus pneumoniae [Montgomery 2009]
- 0.000087 mM for 2-(5-[3-chloro-4-[(3-chlorobenzyl)oxy]phenyl]-1,3,4-oxadiazol-2-yl)ethanol; Streptococcus pneumoniae [Montgomery 2009]
- 0.000091 mM for methyl 3-chloro-4-[(3-chlorobenzyl)oxy]benzoate; Streptococcus pneumoniae [Montgomery 2009]
- 0.000095 mM for 2-[3-chloro-4-[(3-chlorobenzyl)oxy]phenyl]-5-methyl-1,3,4-oxadiazole; Streptococcus pneumoniae [Montgomery 2009]
- 0.000097 mM for 4-chloro-5-[(3-chlorobenzyl)oxy]-2-(1,3,4-oxadiazol-2-yl)pyridine; Streptococcus pneumoniae [Montgomery 2009]
- 0.000097 mM for methyl 4-[(3-chlorobenzyl)oxy]-3-methylbenzoate; Streptococcus pneumoniae [Montgomery 2009]
- 0.00011 mM for (5-[3-chloro-4-[(3-chlorobenzyl)oxy]phenyl]-1,3,4-oxadiazol-2-yl)acetic acid; Streptococcus pneumoniae [Montgomery 2009]
- 0.00012 mM for methyl 3-chloro-4-[(3,4-difluorobenzyl)oxy]benzoate; Streptococcus pneumoniae [Montgomery 2009]
- 0.000126 mM for 2-(5-[3-chloro-4-[(3-chlorobenzyl)oxy]phenyl]-1,3,4-oxadiazol-2-yl)acetamide; Streptococcus pneumoniae [Montgomery 2009]
- 0.00013 mM for methyl 4-[(E)-2-(3-chlorophenyl)ethenyl]-3-methylbenzoate; Haemophilus influenzae [Montgomery 2009]
- 0.00014 mM for N-benzyl-D-amphetamine; Escherichia coli [Pohlmann 2004]
- 0.00015 mM for 1-[4-[(3-chlorobenzyl)oxy]-3-methylbenzoyl]piperidine-4-carboxamide; Haemophilus influenzae [Montgomery 2009]
- 0.00015 mM for [3-chloro-4-[(3-chlorobenzyl)oxy]phenyl](4-methylpiperazin-1-yl)methanone; Haemophilus influenzae [Montgomery 2009]
- 0.000156 mM for 2-[3-chloro-4-[(3-chlorobenzyl)oxy]phenyl]-1,3,4-oxadiazole; Streptococcus pneumoniae [Montgomery 2009]
- 0.00016 mM for methyl 3-chloro-4-[(3-fluorobenzyl)oxy]benzoate; Streptococcus pneumoniae [Montgomery 2009]
- 0.00017 mM for methyl 4-[(3-chlorobenzyl)(methyl)amino]-3-methylbenzoate; Haemophilus influenzae [Montgomery 2009]
- 0.0002 mM for PheOH-AMP (25°C); Homo sapiens [Moor 2003]
- 0.00024 mM for N-(1-[3-chloro-4-[(4-chlorobenzyl)oxy]benzyl]pyrrolidin-3-yl)acetamide; Haemophilus influenzae [Montgomery 2009]
- 0.000254 mM for 3-chloro-4-[(3-chlorobenzyl)oxy]-N-(4-hydroxybutyl)benzamide; Streptococcus pneumoniae [Montgomery 2009]
- 0.00028 mM for (4-[4-[2-(3-chlorophenyl)-2-hydroxyethyl]-3-methylbenzoyl]piperazin-1-yl)(tetrahydrofuran-2-yl)methanone; Haemophilus influenzae [Montgomery 2009]
- 0.00035 mM for tRNAPhe s4-Up77 (25°C); Homo sapiens [Moor 2003]
- 0.00036 mM for 1-[4-[2-(3-chlorophenyl)ethyl]-3-methylbenzoyl]piperidine-4-carboxamide; Haemophilus influenzae [Montgomery 2009]
- 0.000393 mM for 3-chloro-4-[(3-chlorobenzyl)oxy]-N-(cyclopropylmethyl)benzamide; Streptococcus pneumoniae [Montgomery 2009]
- 0.0004 mM for tRNAPhe s4-U77 (25°C); Homo sapiens [Moor 2003]
- 0.000438 mM for 3-chloro-4-[(3-chlorobenzyl)oxy]-N-[2-(morpholin-4-yl)ethyl]benzamide; Streptococcus pneumoniae [Montgomery 2009]
- 0.000483 mM for 3-chloro-4-[(3-chlorobenzyl)oxy]-N-(1-hydroxypropan-2-yl)benzamide; Streptococcus pneumoniae [Montgomery 2009]
- 0.00064 mM for tRNAPhe s4-U76 (25°C); Homo sapiens [Moor 2003]
- 0.00069 mM for tRNAPhe Cp75 (25°C); Homo sapiens [Moor 2003]
- 0.00071 mM for tRNAPhe s4-U75 (25°C); Homo sapiens [Moor 2003]
- 0.00083 mM for 1,1',6,6',7,7'-hexahydroxy-3,3'-dimethyl-5,5'-di(propan-2-yl)[2,2'-binaphthalene]-8,8'-dicarbaldehyde (at pH 7.5 and 37°); Pseudomonas aeruginosa [Hu 2015]
- 0.00083 mM for BPP_03B04 (at pH 7.5 and 37°C); Pseudomonas aeruginosa [Hu 2015]
- 0.00084 mM for [3-chloro-4-[(3-chlorophenoxy)methyl]phenyl](4-methylpiperazin-1-yl)methanone; Haemophilus influenzae [Montgomery 2009]
- 0.00098 mM for 1,1',6,6',7,7'-hexahydroxy-3,3'-dimethyl-5,5'-di(propan-2-yl)[2,2'-binaphthalene]-8,8'-dicarbaldehyde (at pH 7.5 and 37°); Streptococcus pneumoniae [Hu 2015]
- 0.00098 mM for BPP_03B04 (at pH 7.5 and 37°C); Streptococcus pneumoniae [Hu 2015]
- 0.0013 mM for 4-[3-chloro-4-[(3-chlorobenzyl)oxy]benzoyl]-1-methylpiperazin-2-one; Streptococcus pneumoniae [Montgomery 2009]
- 0.002 mM for methyl 4-[(E)-2-(3-chlorophenyl)ethenyl]-3-methylbenzoate; Streptococcus pneumoniae [Montgomery 2009]
- 0.0022 mM for N-(1-[3-chloro-4-[(4-chlorobenzyl)oxy]benzyl]pyrrolidin-3-yl)acetamide; Streptococcus pneumoniae [Montgomery 2009]
- 0.0023 mM for [3-chloro-4-[(3-chlorobenzyl)oxy]phenyl](4-methylpiperazin-1-yl)methanone; Streptococcus pneumoniae [Montgomery 2009]
- 0.0024 mM for 4-(3-chloro-4-[[(3-chlorophenyl)sulfinyl]methyl]benzoyl)-1-methylpiperazin-2-one; Haemophilus influenzae [Montgomery 2009]
- 0.0031 mM for methyl 4-[(3-chlorobenzyl)oxy]benzoate; Haemophilus influenzae [Montgomery 2009]
- 0.0035 mM for methyl 4-[(3-chlorobenzyl)(methyl)amino]-3-methylbenzoate; Streptococcus pneumoniae [Montgomery 2009]
- 0.0035 mM for methyl 4-[(3-chlorobenzyl)amino]-3-methylbenzoate; Haemophilus influenzae [Montgomery 2009]
- 0.0037 mM for (4-[4-[(3-chlorobenzyl)oxy]-3-methylbenzoyl]piperazin-1-yl)(tetrahydrofuran-2-yl)methanone; Streptococcus pneumoniae [Montgomery 2009]
- 0.0061 mM for methyl 4-[(3-chlorobenzyl)amino]-3-methylbenzoate; Streptococcus pneumoniae [Montgomery 2009]
- 0.0064 mM for [4-[1-(3-chlorophenyl)-2-hydroxyethyl]-3-methylphenyl](4-methylpiperazin-1-yl)methanone (larger than 0.064); Streptococcus pneumoniae [Montgomery 2009]
- 0.0065 mM for methyl 4-[(1S,2S)-2-(3-chlorophenyl)-1,2-dihydroxyethyl]-3-methylbenzoate; Haemophilus influenzae [Montgomery 2009]
- 0.011 mM for (4-[4-[2-(3-chlorophenyl)-2-hydroxyethyl]-3-methylbenzoyl]piperazin-1-yl)(tetrahydrofuran-2-yl)methanone; Streptococcus pneumoniae [Montgomery 2009]
- 0.012 mM for methyl 4-[(3-chlorobenzyl)oxy]benzoate; Streptococcus pneumoniae [Montgomery 2009]
- 0.0136 mM for DL-m-tyrosine (cytoplasmic enzyme, in 50 mM Tris-HCl, pH 8.0, 30 mM MgCl2, 20 mM KCl, 5 mM dithiothreitol, at 30°C); Homo sapiens [Moor 2011]
- 0.023 mM for 4-(3-chloro-4-[[(3-chlorophenyl)sulfinyl]methyl]benzoyl)-1-methylpiperazin-2-one; Streptococcus pneumoniae [Montgomery 2009]
- 0.043 mM for L-tyrosyl-adenylate (versus ATP); Thermus thermophilus [Kotik-Kogan 2005]
- 0.045 mM for L-tyrosyl-adenylate (versus L-Phe); Thermus thermophilus [Kotik-Kogan 2005]
- 0.046 mM for 1-[4-[2-(3-chlorophenyl)ethyl]-3-methylbenzoyl]piperidine-4-carboxamide; Streptococcus pneumoniae [Montgomery 2009]
- 0.057 mM for methyl 4-[[(3-chlorophenyl)amino]methyl]benzoate; Haemophilus influenzae [Montgomery 2009]
- 0.058 mM for N-benzylbenzamidine; Escherichia coli [Pohlmann 2004]
- 0.064 mM for 1-[[2-(3-chlorophenyl)-1-methyl-4-oxo-1,4-dihydroquinazolin-6-yl]carbonyl]piperidine-4-carboxamide (larger than 0.064); Haemophilus influenzae, Streptococcus pneumoniae [Montgomery 2009]
- 0.064 mM for 2-chloro-N-(3-chlorophenyl)-4-[(4-methyl-3-oxopiperazin-1-yl)carbonyl]benzenesulfonamide (larger than 0.064); Haemophilus influenzae, Streptococcus pneumoniae [Montgomery 2009]
- 0.064 mM for 3-chloro-N-[2-methyl-4-[(4-methyl-3-oxopiperazin-1-yl)carbonyl]phenyl]benzenesulfonamide (larger than 0.064); Haemophilus influenzae, Streptococcus pneumoniae [Montgomery 2009]
- 0.064 mM for 4-(3-chloro-4-[[(3-chlorophenyl)sulfonyl]methyl]benzoyl)-1-methylpiperazin-2-one (larger than 0.064); Haemophilus influenzae, Streptococcus pneumoniae [Montgomery 2009]
- 0.064 mM for [4-[1-(3-chlorophenyl)-2-hydroxyethyl]-3-methylphenyl](4-methylpiperazin-1-yl)methanone (larger than 0.064); Haemophilus influenzae [Montgomery 2009]
- 0.064 mM for methyl 4-[(1R,2R)-2-(3-chlorophenyl)-1,2-dihydroxyethyl]-3-methylbenzoate (larger than 0.064); Haemophilus influenzae, Streptococcus pneumoniae [Montgomery 2009]
- 0.064 mM for methyl 4-[(1S,2S)-2-(3-chlorophenyl)-1,2-dihydroxyethyl]-3-methylbenzoate (larger than 0.064); Streptococcus pneumoniae [Montgomery 2009]
- 0.064 mM for methyl 4-[(3-chlorobenzoyl)amino]-3-methylbenzoate (larger than 0.064); Haemophilus influenzae, Streptococcus pneumoniae [Montgomery 2009]
- 0.064 mM for methyl 4-[(3-chlorophenyl)carbamoyl]benzoate (larger than 0.064); Haemophilus influenzae, Streptococcus pneumoniae [Montgomery 2009]
- 0.064 mM for methyl 4-[[(3-chlorophenyl)(methyl)amino]methyl]benzoate (larger than 0.064); Haemophilus influenzae, Streptococcus pneumoniae [Montgomery 2009]
- 0.064 mM for methyl 4-[[(3-chlorophenyl)amino]methyl]benzoate (larger than 0.064); Streptococcus pneumoniae [Montgomery 2009]
- 0.077 mM for benzylguanidine; Escherichia coli [Pohlmann 2004]
- 0.085 mM for L-phenylalanyl-5'-adenylate (versus ATP); Thermus thermophilus [Kotik-Kogan 2005]
- 0.089 mM for L-phenylalanyl-5'-adenylate (versus L-Phe); Thermus thermophilus [Kotik-Kogan 2005]
- 0.15 mM for DL-m-tyrosine (cytoplasmic enzyme, in 50 mM Tris-HCl, pH 8.0, 30 mM MgCl2, 20 mM KCl, 5 mM dithiothreitol, at 30°C); Homo sapiens [Moor 2011]
- 0.23 mM for 2-phenylacetamidine; Escherichia coli [Pohlmann 2004]
- 3.1 mM for L-Tyr (versus L-Phe); Thermus thermophilus [Kotik-Kogan 2005]
- 3.4 mM for L-tyrosine (cytoplasmic enzyme, in 50 mM Tris-HCl, pH 8.0, 30 mM MgCl2, 20 mM KCl, 5 mM dithiothreitol, at 30°C); Homo sapiens [Moor 2011]

IC50:
- 0.000002 mM for (3aS,6aR)-5-(3,4-dichlorophenyl)-3-phenyl-3a,6a-dihydrospiro[furo[3,4-c]pyrrole-1,2'-indene]-1',3',4,6(3H,5H)-tetrone (IC50: 2 nM, high selectivity over the human enzyme); Staphylococcus aureus [Yu 2004a]
- 0.0000022 mM for N-[2-(1H-indol-3-yl)ethyl]-3-[[(1,3-thiazol-2-yl)carbamoyl]amino]benzene-1-sulfonamide (pH and temperature not specified in the publication); Escherichia coli [Abibi 2014]
- 0.0000027 mM for N-[3-[4-(pyridin-2-yl)piperazine-1-sulfonyl]phenyl]-N'-1,3-thiazol-2-ylurea (pH and temperature not specified in the publication); Escherichia coli [Abibi 2014]
- 0.000004 mM for (3R,3aR,6aS)-5-(3,4-dichlorophenyl)-3-phenyl-3a,6a-dihydrospiro[furo[3,4-c]pyrrole-1,2'-indene]-1',3',4,6(3H,5H)-tetrone (IC50: 4 nM); Staphylococcus aureus [Pohlmann 2004]
- 0.000005 mM for (3aS,6aR)-5-(3,4-dichlorophenyl)-3-phenyl-3a,6a-dihydrospiro[furo[3,4-c]pyrrole-1,2'-indene]-1',3',4,6(3H,5H)-tetrone (IC50: 5 nM, high selectivity over the human enzyme); Enterococcus faecalis [Yu 2004a]
- 0.000005 mM for (3R,3aR,6aS)-5-(3,4-dichlorophenyl)-3-phenyl-3a,6a-dihydrospiro[furo[3,4-c]pyrrole-1,2'-indene]-1',3',4,6(3H,5H)-tetrone (IC50: 5 nM); Enterococcus faecalis [Pohlmann 2004]
- 0.000008 mM for 1-(4-bromothiophen-2-yl)-2-[[2-(2-hydroxyethoxy)benzyl]amino]ethanol (IC50: 8 nM); Staphylococcus aureus [Jarvest 2005]
- 0.000008 mM for N-[2-(1H-indol-3-yl)ethyl]-3-[(1,3-thiazol-2-ylcarbamoyl)amino]benzenesulfonamide (IC50: 8 nM); Haemophilus influenzae, Escherichia coli [Pohlmann 2004]
- 0.00001 mM for (2Z)-2-[(3-chlorophenyl)imino]-3-(2-thienylmethyl)-1,3-thiazolidin-4-one (IC50: 10 nM); Escherichia coli [Pohlmann 2004]
- 0.00001 mM for 2-[[2-(benzyloxy)benzyl]amino]-1-(4-bromothiophen-2-yl)ethanol (IC50: 10 nM); Staphylococcus aureus [Jarvest 2005]
- 0.000013 mM for N-[2-(1H-indol-3-yl)ethyl]-3-[[(1,3-thiazol-2-yl)carbamoyl]amino]benzene-1-sulfonamide (pH and temperature not specified in the publication); Pseudomonas aeruginosa [Abibi 2014]
- 0.000015 mM for 1-(3-[[4-(3,5-dichlorophenyl)piperazin-1-yl]sulfonyl]phenyl)-3-(1,3-thiazol-2-yl)urea (IC50: 15 nM); Haemophilus influenzae, Escherichia coli [Pohlmann 2004]
- 0.000016 mM for 1-(4-bromothiophen-2-yl)-2-[[2-(pyridin-4-ylmethoxy)benzyl]amino]ethanol (IC50: 16 nM); Staphylococcus aureus [Jarvest 2005]
- 0.000018 mM for 1-(4-bromothiophen-2-yl)-2-[[2-(but-3-en-1-yloxy)benzyl]amino]ethanol (IC50: 18 nM); Staphylococcus aureus [Jarvest 2005]
- 0.000018 mM for 1-(4-bromothiophen-2-yl)-2-[[2-(pyridin-3-ylmethoxy)benzyl]amino]ethanol (IC50: 18 nM); Staphylococcus aureus [Jarvest 2005]
- 0.000022 mM for 2-[4-[2-([[2-(4-bromothiophen-2-yl)-2-hydroxyethyl]amino]methyl)phenoxy]butyl]-1H-isoindole-1,3(2H)-dione (IC50: 22 nM); Staphylococcus aureus [Jarvest 2005]
- 0.000022 mM for 2-[[2-(4-aminobutoxy)benzyl]amino]-1-(4-bromothiophen-2-yl)ethanol (IC50: 22 nM); Staphylococcus aureus [Jarvest 2005]
- 0.000022 mM for N-[3-[4-(pyridin-2-yl)piperazine-1-sulfonyl]phenyl]-N'-1,3-thiazol-2-ylurea (pH and temperature not specified in the publication); Pseudomonas aeruginosa [Abibi 2014]
- 0.000025 mM for 3-[2-([[2-(4-bromothiophen-2-yl)-2-hydroxyethyl]amino]methyl)phenoxy]-N-(3-hydroxypropyl)propanamide (IC50: 25 nM); Staphylococcus aureus [Jarvest 2005]
- 0.000026 mM for 1-(4-bromothiophen-2-yl)-2-[(2-[[4-(methylsulfonyl)benzyl]oxy]benzyl)amino]ethanol (IC50: 26 nM); Staphylococcus aureus [Jarvest 2005]
- 0.000026 mM for 2-[[2-(1H-benzimidazol-2-ylmethoxy)benzyl]amino]-1-(4-bromothiophen-2-yl)ethanol (IC50: 26 nM); Staphylococcus aureus [Jarvest 2005]
- 0.000026 mM for 4-[2-([[2-(4-bromothiophen-2-yl)-2-hydroxyethyl]amino]methyl)phenoxy]-N-(3-hydroxypropyl)butanamide (IC50: 26 nM); Staphylococcus aureus [Jarvest 2005]
- 0.00003 mM for 4-[2-([[2-(4-bromothiophen-2-yl)-2-hydroxyethyl]amino]methyl)phenoxy]-N-[2-(methylamino)-2-oxoethyl]butanamide (IC50: 30 nM); Staphylococcus aureus [Jarvest 2005]
- 0.000031 mM for 1-(3-chlorophenyl)-2-[(2-phenoxybenzyl)amino]ethanol (IC50: 31 nM); Staphylococcus aureus [Jarvest 2005]
- 0.000032 mM for 1-(3-iodophenyl)-2-[(2-phenoxybenzyl)amino]ethanol (IC50: 32 nM); Staphylococcus aureus [Jarvest 2005]
- 0.000032 mM for 2-[2-([[2-(4-bromothiophen-2-yl)-2-hydroxyethyl]amino]methyl)phenoxy]-N-ethylacetamide (IC50: 32 nM); Staphylococcus aureus [Jarvest 2005]
- 0.000035 mM for 1-(4-bromothiophen-2-yl)-2-[[2-(methoxymethoxy)benzyl]amino]ethanol (IC50: 35 nM); Staphylococcus aureus [Jarvest 2005]
- 0.000036 mM for 3-[2-([[2-(4-bromothiophen-2-yl)-2-hydroxyethyl]amino]methyl)phenoxy]-N-[2-(methylamino)-2-oxoethyl]propanamide (IC50: 36 nM); Staphylococcus aureus [Jarvest 2005]
- 0.00004 mM for (3a'R,6a'S)-5'-(3,4-dichlorophenyl)-3'-phenyl-3a',6a'-dihydro-2'H-spiro[indene-2,1'-pyrrolo[3,4-c]pyrrole]-1,3,4',6'(3'H,5'H)-tetrone (IC50: 40 nM, high selectivity over the human enzyme); Staphylococcus aureus, Enterococcus faecalis [Yu 2004a]
- 0.000042 mM for 2-[2-([[2-(4-bromothiophen-2-yl)-2-hydroxyethyl]amino]methyl)phenoxy]acetamide (IC50: 42 nM); Staphylococcus aureus [Jarvest 2005]
- 0.000043 mM for 1-(4-bromothiophen-2-yl)-2-[[2-(pyridin-2-ylmethoxy)benzyl]amino]ethanol (IC50: 43 nM); Staphylococcus aureus [Jarvest 2005]
- 0.000043 mM for 4-[2-([[2-(4-bromothiophen-2-yl)-2-hydroxyethyl]amino]methyl)phenoxy]butanoic acid (IC50: 43 nM); Staphylococcus aureus [Jarvest 2005]
- 0.000049 mM for [2-([[2-(4-bromothiophen-2-yl)-2-hydroxyethyl]amino]methyl)phenoxy]acetonitrile (IC50: 49 nM); Staphylococcus aureus [Jarvest 2005]
- 0.00005 mM for 1-(3-[[4-(3,5-dichlorophenyl)piperazin-1-yl]sulfonyl]phenyl)-3-(1,3-thiazol-2-yl)urea (IC50: 50 nM); Streptococcus pneumoniae [Pohlmann 2004]
- 0.00005 mM for 1-(4-bromothiophen-2-yl)-2-[(2-methoxybenzyl)amino]ethanol (IC50: 50 nM); Staphylococcus aureus [Jarvest 2005]
- 0.00005 mM for 2-[[2-(benzyloxy)benzyl]amino]-1-[3-(trifluoromethyl)phenyl]ethanol (IC50: 50 nM); Staphylococcus aureus [Jarvest 2005]
- 0.00005 mM for N-[2-(1H-indol-3-yl)ethyl]-3-[(1,3-thiazol-2-ylcarbamoyl)amino]benzenesulfonamide (IC50: 50 nM); Staphylococcus aureus [Pohlmann 2004]
- 0.000058 mM for 2-[[2-(prop-2-en-1-yloxy)benzyl]amino]-1-[3-(trifluoromethyl)phenyl]ethanol (IC50: 58 nM); Staphylococcus aureus [Jarvest 2005]
- 0.000058 mM for 3-[2-([[2-(4-bromothiophen-2-yl)-2-hydroxyethyl]amino]methyl)phenoxy]propanoic acid (IC50: 58 nM); Staphylococcus aureus [Jarvest 2005]
- 0.00006 mM for 5-(3-methoxyphenyl)-3-(trifluoromethyl)-1H-pyrazole (pH and temperature not specified in the publication); Escherichia coli [Abibi 2014]
- 0.00007 mM for (2Z)-2-[(3-chlorophenyl)imino]-3-(2-thienylmethyl)-1,3-thiazolidin-4-one (IC50: 70 nM); Staphylococcus aureus [Pohlmann 2004]
- 0.00007 mM for (3aR,6aS)-5-(3-chloro-4-methylphenyl)-3-phenyl-3a,6a-dihydrospiro[furo[3,4-c]pyrrole-1,2'-indene]-1',3',4,6(3H,5H)-tetrone (IC50: 0.00007 mM, high selectivity over the human enzyme); Staphylococcus aureus [Yu 2004a]
- 0.00007 mM for N-[2-[1-(methanesulfonyl)cyclopropyl]ethyl]-2-[3-[3-(trifluoromethyl)-1H-pyrazol-5-yl]phenoxy]acetamide (pH and temperature not specified in the publication); Escherichia coli [Abibi 2014]
- 0.00008 mM for ethyl [3-[3-(trifluoromethyl)-1H-pyrazol-5-yl]phenoxy]acetate (pH and temperature not specified in the publication); Escherichia coli [Abibi 2014]
- 0.000083 mM for 1-(3-methoxyphenyl)-2-[(2-phenoxybenzyl)amino]ethanol (IC50: 83 nM); Staphylococcus aureus [Jarvest 2005]
- 0.0001 mM for 2-[(4-chlorophenoxy)methyl]-N-(cyanomethyl)-1,3-thiazole-4-carboxamide (pH and temperature not specified in the publication); Escherichia coli [Abibi 2014]
- 0.0001 mM for 2-[([2-hydroxy-2-[3-(trifluoromethyl)phenyl]ethyl]amino)methyl]phenol (IC50: 100 nM); Staphylococcus aureus [Jarvest 2005]
- 0.0001 mM for 2-[3-[(4-chloropyridin-2-yl)amino]phenoxy]-N-(1,1-dioxo-1l6-thiolan-3-yl)acetamide (pH and temperature not specified in the publication); Escherichia coli [Abibi 2014]
- 0.00011 mM for 1-(3-bromophenyl)-2-[(2-methoxybenzyl)amino]ethanol (IC50: 110 nM); Staphylococcus aureus [Jarvest 2005]
- 0.00011 mM for 2-[(2-methoxybenzyl)amino]-1-(3-methylphenyl)ethanol (IC50: 110 nM); Staphylococcus aureus [Jarvest 2005]
- 0.00011 mM for 2-[2-([[2-(4-bromothiophen-2-yl)-2-hydroxyethyl]amino]methyl)phenoxy]-N-(3-hydroxypropyl)acetamide (IC50: 110 nM); Staphylococcus aureus [Jarvest 2005]
- 0.00012 mM for 1-(4-bromothiophen-2-yl)-2-[(2-phenoxybenzyl)amino]ethanol (IC50: 120 nM); Staphylococcus aureus [Jarvest 2005]
- 0.00012 mM for N2-[[2-([[2-(4-bromothiophen-2-yl)-2-hydroxyethyl]amino]methyl)phenoxy]acetyl]-N-methylglycinamide (IC50: 120 nM); Staphylococcus aureus [Jarvest 2005]
- 0.00013 mM for (3R,3aR,6aS)-5-(3,4-dichlorophenyl)-3-phenyl-3a,6a-dihydrospiro[furo[3,4-c]pyrrole-1,2'-indene]-1',3',4,6(3H,5H)-tetrone (IC50: 130 nM); Escherichia coli [Pohlmann 2004]
- 0.00016 mM for 2-[(2-methoxybenzyl)amino]-1-[3-(trifluoromethyl)phenyl]ethanol (IC50: 160 nM); Staphylococcus aureus [Jarvest 2005]
- 0.00017 mM for (2R,3R,3aS,5aS,10S,10aS)-N-(3,4-dichlorophenyl)-10-hydroxy-4-oxo-2-phenyl-2,3,3a,4,5a,10-hexahydrofuro[2,3-c]indeno[1,2-b]furan-3-carboxamide (IC50: 0.00017 mM); Enterococcus faecalis [Yu 2004b]
- 0.00017 mM for (2Z)-2-(cyclopropylimino)-3-(2-thienylmethyl)-1,3-thiazolidin-4-one (competitive with respect to Phe, selective for bacterial Phe-RS versus human Phe-RS, IC50: 0.00017 mM); Escherichia coli [Pohlmann 2004]
- 0.00019 mM for 2-[(2-methoxybenzyl)amino]-1-[3-(trifluoromethoxy)phenyl]ethanol (IC50: 190 nM); Staphylococcus aureus [Jarvest 2005]
- 0.00019 mM for 2-[(4-chlorophenoxy)methyl]-N-(2-sulfamoylethyl)-1,3-thiazole-4-carboxamide (pH and temperature not specified in the publication); Escherichia coli [Abibi 2014]
- 0.00022 mM for (3aR,6aS)-5-(3-chloro-4-methylphenyl)-3-phenyl-3a,6a-dihydrospiro[furo[3,4-c]pyrrole-1,2'-indene]-1',3',4,6(3H,5H)-tetrone (IC50: 0.00022 mM, high selectivity over the human enzyme); Enterococcus faecalis [Yu 2004a]
- 0.00022 mM for 2-[[2-(2-aminoethoxy)benzyl]amino]-1-(4-bromothiophen-2-yl)ethanol (IC50: 220 nM); Staphylococcus aureus [Jarvest 2005]
- 0.00026 mM for (2R,3R,3aS,5aS,10S,10aS)-N-(3,4-dichlorophenyl)-10-hydroxy-4-oxo-2-phenyl-2,3,3a,4,5a,10-hexahydrofuro[2,3-c]indeno[1,2-b]furan-3-carboxamide (IC50: 0.00026 mM); Enterococcus faecalis [Yu 2004b]
- 0.00026 mM for 2-[[2-(difluoromethoxy)benzyl]amino]-1-[3-(trifluoromethyl)phenyl]ethanol (IC50: 260 nM); Staphylococcus aureus [Jarvest 2005]
- 0.00047 mM for (2R,3R,3aS,5aS,10R,10aS)-N-(3,4-dichlorophenyl)-10-hydroxy-4-oxo-2-phenyl-2,3,3a,4,5a,10-hexahydrofuro[2,3-c]indeno[1,2-b]furan-3-carboxamide (IC50: 0.00047 mM); Enterococcus faecalis [Yu 2004b]
- 0.00051 mM for (2R,3R,3aS,5aS,10R,10aS)-N-(3,4-dichlorophenyl)-10-hydroxy-4-oxo-2-phenyl-2,3,3a,4,5a,10-hexahydrofuro[2,3-c]indeno[1,2-b]furan-3-carboxamide (IC50: 0.00051 mM); Enterococcus faecalis [Yu 2004b]
- 0.00056 mM for (3aR,6aS)-5-(3,4-dichlorophenyl)-3-phenyl-3a,6a-dihydrospiro[furo[3,4-c]pyrrole-1,2'-indene]-1',3',4,6(3H,5H)-tetrone (IC50: 0.00056 mM, high selectivity over the human enzyme); Staphylococcus aureus [Yu 2004a]
- 0.00056 mM for 2-[3-[(4-cyanopyridin-2-yl)amino]phenoxy]-N-methylacetamide (pH and temperature not specified in the publication); Escherichia coli [Abibi 2014]
- 0.00057 mM for 1-[3-(hydroxymethyl)phenyl]-2-[(2-phenoxybenzyl)amino]ethanol (IC50: 570 nM); Staphylococcus aureus [Jarvest 2005]
- 0.0006 mM for (2Z)-2-[(3-chlorophenyl)imino]-3-(2-thienylmethyl)-1,3-thiazolidin-4-one (IC50: 600 nM); Enterococcus faecalis [Pohlmann 2004]
- 0.00073 mM for (3a'R,6a'S)-5'-(3-chloro-4-methylphenyl)-3'-phenyl-3a',6a'-dihydro-2'H-spiro[indene-2,1'-pyrrolo[3,4-c]pyrrole]-1,3,4',6'(3'H,5'H)-tetrone (IC50: 0.00073 mM, high selectivity over the human enzyme); Staphylococcus aureus [Yu 2004a]
- 0.00079 mM for 2-[(2-methylbenzyl)amino]-1-[3-(trifluoromethyl)phenyl]ethanol (IC50: 790 nM); Staphylococcus aureus [Jarvest 2005]
- 0.00082 mM for (3S,3aR,6aS)-5-(3,4-dichlorophenyl)-3-phenyl-3a,6a-dihydrospiro[furo[3,4-c]pyrrole-1,2'-indene]-1',3',4,6(3H,5H)-tetrone (IC50: 820 nM); Enterococcus faecalis [Pohlmann 2004]
- 0.00085 mM for (3aR,6aS)-5-(3,4-dichlorophenyl)-3-phenyl-3a,6a-dihydrospiro[furo[3,4-c]pyrrole-1,2'-indene]-1',3',4,6(3H,5H)-tetrone (IC50: 0.00085 mM, high selectivity over the human enzyme); Enterococcus faecalis [Yu 2004a]
- 0.00099 mM for (3a'R,6a'S)-5'-(3-chloro-4-methylphenyl)-3'-phenyl-3a',6a'-dihydro-2'H-spiro[indene-2,1'-pyrrolo[3,4-c]pyrrole]-1,3,4',6'(3'H,5'H)-tetrone (IC50: 0.00099 mM, high selectivity over the human enzyme); Enterococcus faecalis [Yu 2004a]
- 0.001 mM for ethyl [3-[3-(difluoromethyl)-1H-pyrazol-5-yl]phenoxy]acetate (pH and temperature not specified in the publication); Escherichia coli [Abibi 2014]
- 0.0014 mM for 2-[3-[(4-chloropyridin-2-yl)amino]phenoxy]-N-methylacetamide (pH and temperature not specified in the publication); Escherichia coli [Abibi 2014]
- 0.0014 mM for N-(1,1-dioxo-1l6-thiolan-3-yl)-2-[(4-methylphenoxy)methyl]-1,3-thiazole-4-carboxamide (pH and temperature not specified in the publication); Escherichia coli [Abibi 2014]
- 0.0016 mM for (2Z)-2-(cyclopropylimino)-3-(2-thienylmethyl)-1,3-thiazolidin-4-one (competitive with respect to Phe, selective for bacterial Phe-RS versus human Phe-RS, IC50: 0.0016 mM); Staphylococcus aureus [Pohlmann 2004]
- 0.002 mM for (2Z)-2-(cyclopropylimino)-3-(2-thienylmethyl)-1,3-thiazolidin-4-one (competitive with respect to Phe, selective for bacterial Phe-RS versus human Phe-RS, IC50: 0.002 mM); Enterococcus faecalis [Pohlmann 2004]
- 0.0023 mM for 1,1',6,6',7,7'-hexahydroxy-3,3'-dimethyl-5,5'-di(propan-2-yl)[2,2'-binaphthalene]-8,8'-dicarbaldehyde (at pH 7.5 and 37°); Pseudomonas aeruginosa [Hu 2015]
- 0.0023 mM for BPP_03B04 (at pH 7.5 and 37°C); Pseudomonas aeruginosa [Hu 2015]
- 0.0025 mM for 2-[([2-hydroxy-2-[3-(trifluoromethyl)phenyl]ethyl]amino)methyl]benzoic acid (IC50: 2500 nM); Staphylococcus aureus [Jarvest 2005]
- 0.0026 mM for (2R,3R,3aS,5aS,10aR)-N-(3,4-dichlorophenyl)-4,10-dioxo-2-phenyl-2,3,3a,4,5a,10-hexahydrofuro[2,3-c]indeno[1,2-b]furan-3-carboxamide (IC50: 0.0026 mM); Enterococcus faecalis [Yu 2004b]
- 0.003 mM for (3a'S,6a'R)-5'-(3,4-dichlorophenyl)-3'-phenyl-3a',6a'-dihydro-2'H-spiro[indene-2,1'-pyrrolo[3,4-c]pyrrole]-1,3,4',6'(3'H,5'H)-tetrone (IC50: 0.003 mM, high selectivity over the human enzyme); Staphylococcus aureus [Yu 2004a]
- 0.0031 mM for (2R,3R,3aS,5aS,10aR)-N-(3,4-dichlorophenyl)-4,10-dioxo-2-phenyl-2,3,3a,4,5a,10-hexahydrofuro[2,3-c]indeno[1,2-b]furan-3-carboxamide (IC50: 0.0031 mM); Enterococcus faecalis [Yu 2004b]
- 0.0032 mM for (3S,3aR,6aS)-5-(3,4-dichlorophenyl)-3-phenyl-3a,6a-dihydrospiro[furo[3,4-c]pyrrole-1,2'-indene]-1',3',4,6(3H,5H)-tetrone (IC50: 3200 nM); Escherichia coli [Pohlmann 2004]
- 0.004 mM for (3a'S,6a'R)-5'-(3,4-dichlorophenyl)-3'-phenyl-3a',6a'-dihydro-2'H-spiro[indene-2,1'-pyrrolo[3,4-c]pyrrole]-1,3,4',6'(3'H,5'H)-tetrone (IC50: 0.004 mM, high selectivity over the human enzyme); Enterococcus faecalis [Yu 2004a]
- 0.0042 mM for N-[2-[1-(methanesulfonyl)cyclopropyl]ethyl]-2-[3-[3-(trifluoromethyl)-1H-pyrazol-5-yl]phenoxy]acetamide (pH and temperature not specified in the publication); Pseudomonas aeruginosa [Abibi 2014]
- 0.0049 mM for 1,1',6,6',7,7'-hexahydroxy-3,3'-dimethyl-5,5'-di(propan-2-yl)[2,2'-binaphthalene]-8,8'-dicarbaldehyde (at pH 7.5 and 37°); Streptococcus pneumoniae [Hu 2015]
- 0.0049 mM for BPP_03B04 (at pH 7.5 and 37°C); Streptococcus pneumoniae [Hu 2015]
- 0.0061 mM for (3a'S,6a'R)-5'-(3-chloro-4-methylphenyl)-3'-phenyl-3a',6a'-dihydro-2'H-spiro[indene-2,1'-pyrrolo[3,4-c]pyrrole]-1,3,4',6'(3'H,5'H)-tetrone (IC50: 0.0061 mM, high selectivity over the human enzyme); Staphylococcus aureus [Yu 2004a]
- 0.0083 mM for (3aS,6aR)-5-(3-chloro-4-methylphenyl)-3-phenyl-3a,6a-dihydrospiro[furo[3,4-c]pyrrole-1,2'-indene]-1',3',4,6(3H,5H)-tetrone (IC50: 0.0083 mM, high selectivity over the human enzyme); Enterococcus faecalis [Yu 2004a]
- 0.0087 mM for (3a'S,6a'R)-5'-(3-chloro-4-methylphenyl)-3'-phenyl-3a',6a'-dihydro-2'H-spiro[indene-2,1'-pyrrolo[3,4-c]pyrrole]-1,3,4',6'(3'H,5'H)-tetrone (IC50: 0.0087 mM, high selectivity over the human enzyme); Enterococcus faecalis [Yu 2004a]
- 0.01 mM for 5-(3-methoxyphenyl)-3-(trifluoromethyl)-1H-pyrazole (pH and temperature not specified in the publication); Pseudomonas aeruginosa [Abibi 2014]
- 0.011 mM for (3R,4S,5R)-4-[(3,4-dichlorophenyl)carbamoyl]-1',3'-dioxo-5-phenyl-1',3',4,5-tetrahydro-3H-spiro[furan-2,2'-indene]-3-carboxylic acid (IC50: 0.011 mM); Enterococcus faecalis [Yu 2004b]
- 0.011 mM for ethyl [3-[3-(trifluoromethyl)-1H-pyrazol-5-yl]phenoxy]acetate (pH and temperature not specified in the publication); Pseudomonas aeruginosa [Abibi 2014]
- 0.013 mM for 2-[(4-chlorophenoxy)methyl]-N-(cyanomethyl)-1,3-thiazole-4-carboxamide (pH and temperature not specified in the publication); Pseudomonas aeruginosa [Abibi 2014]
- 0.0137 mM for (3aS,6aR)-5-(3-chloro-4-methylphenyl)-3-phenyl-3a,6a-dihydrospiro[furo[3,4-c]pyrrole-1,2'-indene]-1',3',4,6(3H,5H)-tetrone (IC50: 0.0137 mM, high selectivity over the human enzyme); Staphylococcus aureus [Yu 2004a]
- 0.016 mM for 2-(3-methoxyphenyl)-5-(trifluoromethyl)-1H-imidazole (pH and temperature not specified in the publication); Escherichia coli [Abibi 2014]
- 0.026 mM for 2-[(4-chlorophenoxy)methyl]-N-(2-sulfamoylethyl)-1,3-thiazole-4-carboxamide (pH and temperature not specified in the publication); Pseudomonas aeruginosa [Abibi 2014]
- 0.032 mM for (3aS,6aR)-5-[4-chloro-3-(trifluoromethyl)phenyl]-3-phenyl-3a,6a-dihydrospiro[furo[3,4-c]pyrrole-1,2'-indene]-1',3',4,6(3H,5H)-tetrone (IC50: 0.032 mM, high selectivity over the human enzyme); Enterococcus faecalis [Yu 2004a]
- 0.033 mM for (3R,4S,5R)-4-[(3,4-dichlorophenyl)carbamoyl]-1',3'-dioxo-5-phenyl-1',3',4,5-tetrahydro-3H-spiro[furan-2,2'-indene]-3-carboxylic acid (IC50: 0.033 mM); Enterococcus faecalis [Yu 2004b]
- 0.034 mM for 2-[3-[(4-chloropyridin-2-yl)amino]phenoxy]-N-(1,1-dioxo-1l6-thiolan-3-yl)acetamide (pH and temperature not specified in the publication); Pseudomonas aeruginosa [Abibi 2014]
- 0.041 mM for 2-[3-[(4-cyanopyridin-2-yl)amino]phenoxy]-N-methylacetamide (pH and temperature not specified in the publication); Pseudomonas aeruginosa [Abibi 2014]
- 0.045 mM for (3aS,6aR)-5-[4-chloro-3-(trifluoromethyl)phenyl]-3-phenyl-3a,6a-dihydrospiro[furo[3,4-c]pyrrole-1,2'-indene]-1',3',4,6(3H,5H)-tetrone (IC50: 0.045 mM, high selectivity over the human enzyme); Staphylococcus aureus [Yu 2004a]
- 0.059 mM for ethyl [3-[3-(difluoromethyl)-1H-pyrazol-5-yl]phenoxy]acetate (pH and temperature not specified in the publication); Pseudomonas aeruginosa [Abibi 2014]
- 0.08 mM for N-(1,1-dioxo-1l6-thiolan-3-yl)-2-[(4-methylphenoxy)methyl]-1,3-thiazole-4-carboxamide (pH and temperature not specified in the publication); Pseudomonas aeruginosa [Abibi 2014]
- 0.082 mM for 2-[3-[(4-chloropyridin-2-yl)amino]phenoxy]-N-methylacetamide (pH and temperature not specified in the publication); Pseudomonas aeruginosa [Abibi 2014]
- 0.2 mM for 2-(3-methoxyphenyl)-5-(trifluoromethyl)-1H-imidazole (IC50 above 0.2 mM, pH and temperature not specified in the publication); Pseudomonas aeruginosa [Abibi 2014]

Enzyme: EC 6.1.1.20: phenylalanine-tRNA ligase.

References:
[Beyer 2004] Beyer, D.; Kroll, H.P.; Endermann, R.; Schiffer, G.; Siegel, S.; Bauser, M.; Pohlmann, J.; Brands, M.; Ziegelbauer, K.; Haebich, D.; Eymann, C.; Brotz-Oesterhelt, H. New class of bacterial phenylalanyl-tRNA synthetase inhibitors with high potency and broad-spectrum activity (2004), Antimicrob. Agents Chemother., 48, 525-532.
[Moor 2003] Moor, N.; Lavrik, O.; Favre, A.; Safro, M. Prokaryotic and eukaryotic tetrameric phenylalanyl-tRNA synthetases display conservation of the binding mode of the tRNAPhe CCA end (2003), Biochemistry, 42, 10697-10708.
[Yu 2004a] Yu, X.Y.; Finn, J.; Hill, J.M.; Wang, Z.G.; Keith, D.; Silverman, J.; Oliver, N. A series of spirocyclic analogues as potent inhibitors of bacterial phenylalanyl-tRNA synthetase (2004), Bioorg. Med. Chem. Lett., 14, 1339-1342.
[Yu 2004b] Yu, X.Y.; Finn, J.; Hill, J.M.; Wang, Z.G.; Keith, D.; Silverman, J.; OLiver, N. A series of heterocyclic inhibitors of phenylalanyl-tRNA synthetases with antibacterial activity (2004), Bioorg. Med. Chem. Lett., 14, 1343-1346.
[Jarvest 2005] Jarvest, R.L.; Erskine, S.G.; et.al. Discovery and optimisation of potent, selective, ethanolamine inhibitors of bacterial phenylalanyl tRNA synthetase (2005), Bioorg. Med. Chem. Lett., 15, 2305-2309.
[Pohlmann 2004] Pohlmann, J. Phenylalanyl-tRNA synthetase as a target for potential new antibacterial agents (2004), Drugs Future, 29, 243-251.
[Kotik-Kogan 2005] Kotik-Kogan, O.; Moor, N.; Tworowski, D.; Safro, M. Structural basis for discrimination of L-phenylalanine from L-tyrosine by phenylalanyl-tRNA synthetase (2005), Structure, 13, 1799-1807.
[Montgomery 2009] Montgomery, J.I.; Toogood, P.L.; Hutchings, K.M.; Liu, J.; Narasimhan, L.; Braden, T.; Dermyer, M.R.; Kulynych, A.D.; Smith, Y.D.; Warmus, J.S.; Taylor, C. Discovery and SAR of benzyl phenyl ethers as inhibitors of bacterial phenylalanyl-tRNA synthetase (2009), Bioorg. Med. Chem. Lett., 19, 665-669.
[Moor 2011] Moor, N.; Klipcan, L.; Safro, M.G. Bacterial and eukaryotic phenylalanyl-tRNA synthetases catalyze misaminoacylation of tRNAPhe with 3,4-dihydroxy-L-phenylalanine (2011), Chem. Biol., 18, 1221-1229.
[Hu 2015] Hu, Y.; Palmer, S.; Munoz, H.; Bullard, J. High throughput screen identifies natural product inhibitor of phenylalanyl-tRNA synthetase from Pseudomonas aeruginosa and Streptococcus pneumoniae (2015), Curr. Drug Discov. Technol., 11, 279-292 .
[Abibi 2014] Abibi, A.; Ferguson, A.D.; Fleming, P.R.; Gao, N.; Hajec, L.I.; Hu, J.; Laganas, V.A.; McKinney, D.C.; McLeod, S.M.; Prince, D.B.; Shapiro, A.B.; Buurman, E.T. The role of a novel auxiliary pocket in bacterial phenylalanyl-tRNA synthetase druggability (2014), J. Biol. Chem., 289, 21651-21662 .